Protein glycosylation in Bos grunniens (Wild yak) (Bos mutus grunniens)

Class: Protein modification

Member: Beta-1,3-galactosyl-O-glycosyl-glycoprotein beta-1,6-N-acetylglucosaminyltransferase 3, gene GCNT3, UniProt Q866Z5, EC 2.4.1.102, 2.4.1.148, 2.4.1.150
  a 3-O-[beta-D-galactosyl-(1->3)-N-acetyl-alpha-D-galactosaminyl]-L-seryl-[protein] + UDP-N-acetyl-alpha-D-glucosamine = 3-O-{beta-D-galactosyl-(1->3)-[N-acetyl-beta-D-glucosaminyl-(1->6)]-N-acetyl-alpha-D-galactosaminyl}-L-seryl-[protein] + UDP + H(+) [RHEA:56212]
  a 3-O-[beta-D-galactosyl-(1->3)-N-acetyl-alpha-D-galactosaminyl]-L-threonyl-[protein] + UDP-N-acetyl-alpha-D-glucosamine = a 3-O-{beta-D-galactosyl-(1->3)-[N-acetyl-beta-D-glucosaminyl-(1->6)]-N-acetyl-alpha-D-galactosaminyl}-L-threonyl-[protein] + UDP + H(+) [RHEA:56216]
  a beta-D-Gal-(1->4)-beta-D-GlcNAc-(1->3)-beta-D-Gal-(1->4)-beta-D-GlcNAc derivative + UDP-N-acetyl-alpha-D-glucosamine = a beta-D-Gal-(1->4)-beta-D-GlcNAc-(1->3)-[beta-D-GlcNAc-(1->6)]-beta-D-Gal-(1->4)-N-acetyl-beta-D-GlcNAc derivative + UDP + H(+) [RHEA:54820]
  3-O-[N-acetyl-beta-D-glucosaminyl-(1->3)-N-acetyl-alpha-D-galactosaminyl]-L-seryl-[protein] + UDP-N-acetyl-alpha-D-glucosamine = 3-O-[N-acetyl-beta-D-glucosaminyl-(1->3)-[N-acetyl-beta-D-glucosaminyl-(1->6)]-N-acetyl-alpha-D-galactosaminyl]-L-seryl-[protein] + UDP + H(+) [RHEA:56188]
  a 3-O-[N-acetyl-beta-D-glucosaminyl-(1->3)-N-acetyl-alpha-D-galactosaminyl]-L-threonyl-[protein] + UDP-N-acetyl-alpha-D-glucosamine = 3-O-[N-acetyl-beta-D-glucosaminyl-(1->3)-[N-acetyl-beta-D-glucosaminyl-(1->6)]-N-acetyl-alpha-D-galactosaminyl]-L-threonyl-[protein] + UDP + H(+) [RHEA:56192]
  Location: Golgi apparatus membrane; Single-pass type II membrane protein
